L-arginine biosynthesis in Edwardsiella ictaluri (strain 93-146)

Class: Amino-acid biosynthesis

Regulator: Arginine repressor, gene argR (NT01EI_0445), UniProt C5BF97
  Location: Cytoplasm
  Function: Regulates arginine biosynthesis genes.

Sub-pathway: L-ornithine from N(2)-acetyl-L-ornithine (linear)
Step 1 of 1: Acetylornithine deacetylase, gene argE (NT01EI_3849), UniProt C5BC62, EC 3.5.1.16
  N(2)-acetyl-L-ornithine + H2O = L-ornithine + acetate [RHEA:15941]
  Cofactors: Zn(2+), Co(2+), glutathione
  Location: Cytoplasm
  Function: Catalyzes the hydrolysis of the amide bond of N(2)-acetylated L-amino acids. Cleaves the acetyl group from N-acetyl-L-ornithine to form L-ornithine, an intermediate in L-arginine biosynthesis pathway, and a branchpoint in the synthesis of polyamines.
  Evidence for the pathway: by sequence model

Sub-pathway: L-arginine from L-ornithine and carbamoyl phosphate
Step 2 of 3: Argininosuccinate synthase, gene argG (NT01EI_3845), UniProt C5BC58, EC 6.3.4.5
  L-citrulline + L-aspartate + ATP = 2-(N(omega)-L-arginino)succinate + AMP + diphosphate + H(+) [RHEA:10932]
  Location: Cytoplasm
  Evidence for the pathway: by sequence model
Step 3 of 3: Argininosuccinate lyase, gene argH (NT01EI_3844), UniProt C5BC57, EC 4.3.2.1
  2-(N(omega)-L-arginino)succinate = fumarate + L-arginine [RHEA:24020]
  Location: Cytoplasm
  Evidence for the pathway: by sequence model

Sub-pathway: N(2)-acetyl-L-ornithine from L-glutamate
Step 1 of 4: Amino-acid acetyltransferase, gene argA (NT01EI_0810), UniProt C5BH95, EC 2.3.1.1
  L-glutamate + acetyl-CoA = N-acetyl-L-glutamate + CoA + H(+) [RHEA:24292]
  Location: Cytoplasm
  Evidence for the pathway: by sequence model
Step 2 of 4: Acetylglutamate kinase, gene argB (NT01EI_3846), UniProt C5BC59, EC 2.7.2.8
  N-acetyl-L-glutamate + ATP = N-acetyl-L-glutamyl 5-phosphate + ADP [RHEA:14629]
  Location: Cytoplasm
  Evidence for the pathway: by sequence model
